a 1-hexadecanoyl-2-acyl-sn-glycero-3-phosphocholine + cholesterol = a cholesterol ester + 1-hexadecanoyl-sn-glycero-3-phosphocholine
Rhea reaction RHEA:53452

Left side:
- a 1-hexadecanoyl-2-acyl-sn-glycero-3-phosphocholine [1-palmitoyl-2-acyl-sn-glycero-3-phosphocholine]: CHEBI:77369; formula C25H49NO8PR, charge 0; SMILES *C(=O)O[C@H](COC(=O)CCCCCCCCCCCCCCC)COP(=O)([O-])OCC[N+](C)(C)C
- cholesterol: CHEBI:16113; formula C27H46O, charge 0; SMILES CC(C)CCC[C@@H](C)[C@H]1CC[C@H]2[C@@H]3CC=C4C[C@@H](O)CC[C@]4(C)[C@H]3CC[C@]12C
Right side:
- a cholesterol ester [cholesteryl ester]: CHEBI:17002; formula C28H45O2R, charge 0; SMILES *C(=O)O[C@H]1CC[C@@]2(C)C(=CC[C@H]3[C@@H]4CC[C@H]([C@H](C)CCCC(C)C)[C@@]4(C)CC[C@@H]32)C1
- 1-hexadecanoyl-sn-glycero-3-phosphocholine: CHEBI:72998; formula C24H50NO7P, charge 0; SMILES CCCCCCCCCCCCCCCC(=O)OC[C@@H](O)COP(=O)([O-])OCC[N+](C)(C)C
Reaction SMILES (left to right): *C(=O)O[C@H](COC(=O)CCCCCCCCCCCCCCC)COP(=O)([O-])OCC[N+](C)(C)C.[H][C@@]12C/C=C3/C[C@@H](O)CC[C@]3(C)[C@@]1([H])CC[C@@]1(C)[C@@]2([H])CC[C@]1([H])[C@H](C)CCCC(C)C>>*C(=O)O[C@H]1CC[C@@]2(C)/C(=C\C[C@@]3([H])[C@]4([H])CC[C@]([H])([C@H](C)CCCC(C)C)[C@@]4(C)CC[C@@]32[H])C1.CCCCCCCCCCCCCCCC(=O)OC[C@@H](O)COP(=O)([O-])OCC[N+](C)(C)C
Status: approved, chemically balanced.
Gene Ontology function: GO:0004607 phosphatidylcholine-sterol O-acyltransferase activity
Specific form of: cholesterol + a 1,2-diacyl-sn-glycero-3-phosphocholine = a cholesterol ester + a 1-acyl-sn-glycero-3-phosphocholine (RHEA:34087)
General form of 9 reaction(s):
- 1-hexadecanoyl-2-(5Z,8Z,11Z,14Z-eicosatetraenoyl)-sn-glycero-3-phosphocholine + cholesterol = cholesteryl (5Z,8Z,11Z,14Z)-eicosatetraenoate + 1-hexadecanoyl-sn-glycero-3-phosphocholine (RHEA:53448)
- 1-hexadecanoyl-2-(9Z-octadecenoyl)-sn-glycero-3-phosphocholine + cholesterol = cholesteryl (9Z-octadecenoate) + 1-hexadecanoyl-sn-glycero-3-phosphocholine (RHEA:53456)
- 1-hexadecanoyl-2-(5Z,8Z,11Z-eicosatrienoyl)-sn-glycero-3-phosphocholine + cholesterol = cholesteryl (5Z,8Z,11Z)-eicosatrienoate + 1-hexadecanoyl-sn-glycero-3-phosphocholine (RHEA:53460)
- 1-hexadecanoyl-2-(8Z,11Z,14Z-eicosatrienoyl)-sn-glycero-3-phosphocholine + cholesterol = cholesteryl (8Z,11Z,14Z)-eicosatrienoate + 1-hexadecanoyl-sn-glycero-3-phosphocholine (RHEA:53464)
- 1-hexadecanoyl-2-(5Z,8Z,11Z,14Z,17Z-eicosapentaenoyl)-sn-glycero-3-phosphocholine + cholesterol = (5Z,8Z,11Z,14Z,17Z-eicosapentaenoyl)-cholesterol + 1-hexadecanoyl-sn-glycero-3-phosphocholine (RHEA:53468)
- 1-hexadecanoyl-2-(9Z,12Z-octadecadienoyl)-sn-glycero-3-phosphocholine + cholesterol = cholesteryl (9Z,12Z)-octadecadienoate + 1-hexadecanoyl-sn-glycero-3-phosphocholine (RHEA:53472)
- 1-hexadecanoyl-2-(6Z,9Z,12Z-octadecatrienoyl)-sn-glycero-3-phosphocholine + cholesterol = (6Z,9Z,12Z-octadecatrienoyl)-cholesterol + 1-hexadecanoyl-sn-glycero-3-phosphocholine (RHEA:53476)
- 1-hexadecanoyl-2-(11Z,14Z,17Z-eicosatrienoyl)-sn-glycero-3-phosphocholine + cholesterol = (11Z,14Z,17Z-eicosatrienoyl)-cholesterol + 1-hexadecanoyl-sn-glycero-3-phosphocholine (RHEA:53516)
- 1-hexadecanoyl-2-(9Z,12Z,15Z-octadecatrienoyl)-sn-glycero-3-phosphocholine + cholesterol = (9Z,12Z,15Z-octadecatrienoyl)-cholesterol + 1-hexadecanoyl-sn-glycero-3-phosphocholine (RHEA:53520)

Literature: PMID:14636062
